Regulon: CueR regulon
Species: Erwinia amylovora ATCC 49946
Database: RegPrecise 3
Biological process: Copper resistance
Effector: Copper ion, (Cu+)
Regulator family: MerR
Regulator locus tag: EAM_3170
Regulog: CueR - Enterobacteriales
Regulator type: Transcription factor
Regulation mode: activator (repressor)
Size: 3 genes in 3 operons
Method: comparative genomics reconstruction; positions are relative to the first gene's start codon

Regulated operons:
Operon copA
  Site: ACGTTCCCCTTGATGGAAGGT at -83 (score 5.6)
  copA (EAM_1044): Copper-translocating P-type ATPase (EC 3.6.3.4)
Operon cueR
  Site: ACCTTCCATCAAGGGGAACGT at -33 (score 5.4)
  cueR (EAM_1045): Copper-responsive transcriptional regulator, MerR family
Operon cueO
  Site: ACCTTCCCGCTGGGGCAGGGT at -62 (score 6.2)
  cueO (EAM_0777): Multicopper oxidase
